RHEA:43488: chlorophyll(ide) b reductase

Enzyme classification: EC 1.1.1.294, chlorophyll(ide) b reductase
Equation: 7(1)-hydroxychlorophyll a + NAD(+) = chlorophyll b + NADH + H(+)
Left side:
- 7(1)-hydroxychlorophyll a [71-hydroxychlorophyll a(1−)]: CHEBI:83377; formula C55H71MgN4O6, charge -1; SMILES C=Cc1c(C)c2n3c1=CC1=[N+]4C(=Cc5c(C)c6c7n5[Mg-2]34[N+]3=C(C=2)[C@@H](C)[C@H](CCC(=O)OC/C=C(\C)CCC[C@H](C)CCC[C@H](C)CCCC(C)C)C3=C7[C-](C(=O)OC)C6=O)C(CC)=C1CO
- NAD(+) [NAD(1−)]: CHEBI:57540; formula C21H26N7O14P2, charge -1; SMILES NC(=O)c1ccc[n+]([C@@H]2O[C@H](COP(=O)([O-])OP(=O)([O-])OC[C@H]3O[C@@H](n4cnc5c(N)ncnc54)[C@H](O)[C@@H]3O)[C@@H](O)[C@H]2O)c1
Right side:
- chlorophyll b [chlorophyll b(1−)]: CHEBI:61721; formula C55H69MgN4O6, charge -1; SMILES C=Cc1c(C)c2n3c1=CC1=[N+]4C(=Cc5c(C)c6c7n5[Mg-2]34[N+]3=C(C=2)[C@@H](C)[C@H](CCC(=O)OC/C=C(\C)CCC[C@H](C)CCC[C@H](C)CCCC(C)C)C3=C7[C-](C(=O)OC)C6=O)C(CC)=C1C=O
- NADH [NADH(2−)]: CHEBI:57945; formula C21H27N7O14P2, charge -2; SMILES NC(=O)C1=CN([C@@H]2O[C@H](COP(=O)([O-])OP(=O)([O-])OC[C@H]3O[C@@H](n4cnc5c(N)ncnc54)[C@H](O)[C@@H]3O)[C@@H](O)[C@H]2O)C=CC1
- H(+) [hydron]: CHEBI:15378; formula H, charge 1; SMILES [H+]
Reaction SMILES (left to right): C=CC1=C(C)/C2=C/C3=[N+]4C(=C5C6=C(C(=O)[C-]5C(=O)OC)/C(C)=C5/C=C7/C(CC)=C(CO)C8=[N+]7[Mg-2]4(N65)N2/C1=C\8)[C@@H](CCC(=O)OC/C=C(\C)CCC[C@H](C)CCC[C@H](C)CCCC(C)C)[C@@H]3C.NC(=O)C1=CC=C[N+]([C@@H]2O[C@H](COP(=O)([O-])OP(=O)([O-])OC[C@H]3O[C@@H](N4C=NC5=C4N=CN=C5N)[C@H](O)[C@@H]3O)[C@@H](O)[C@H]2O)=C1>>C=CC1=C(C)/C2=C/C3=[N+]4C(=C5C6=C(C(=O)[C-]5C(=O)OC)/C(C)=C5/C=C7/C(CC)=C(C=O)C8=[N+]7[Mg-2]4(N65)N2/C1=C\8)[C@@H](CCC(=O)OC/C=C(\C)CCC[C@H](C)CCC[C@H](C)CCCC(C)C)[C@@H]3C.NC(=O)C1=CN([C@@H]2O[C@H](COP(=O)([O-])OP(=O)([O-])OC[C@H]3O[C@@H](N4C=NC5=C4N=CN=C5N)[C@H](O)[C@@H]3O)[C@@H](O)[C@H]2O)C=CC1.[H+]
Status: approved, chemically balanced.
Cross-references: MetaCyc RXN-7678; KEGG R09069

Literature: PMID:8954166, PMID:9857045, PMID:8576141
